MNXR166100: secologanin synthase

Reaction: reduced [NADPH--hemoprotein reductase] (MNXM1090405) + loganin (MNXM1570) + O2 (MNXM735438) = oxidized [NADPH--hemoprotein reductase] (MNXM1090406) + secologanin (MNXM823) + 2 H2O (WATER)
Not balanced or not checked.
Compounds:
- reduced [NADPH--hemoprotein reductase] (MNXM1090405; rheaG:11964)
- loganin (MNXM1570; chebi:15771), C17H26O10, charge 0, SMILES COC(=O)C1=CO[C@@H](O[C@@H]2O[C@H](CO)[C@@H](O)[C@H](O)[C@H]2O)[C@@H]2[C@@H](C)[C@@H](O)C[C@H]12
- O2 (MNXM735438; chebi:15379), O2, charge 0, SMILES O=O
- oxidized [NADPH--hemoprotein reductase] (MNXM1090406; rheaG:11965)
- secologanin (MNXM823; chebi:18002), C17H24O10, charge 0, SMILES C=C[C@H]1[C@H](O[C@@H]2O[C@H](CO)[C@@H](O)[C@H](O)[C@H]2O)OC=C(C(=O)OC)[C@H]1CC=O
- H2O (WATER; mnx:WATER), H2O, charge 0, SMILES [H]O[H]
EC numbers: 1.14.19.62 (secologanin synthase)

The same reaction in each source database:
- Rhea 20585: loganin + reduced [NADPH--hemoprotein reductase] + O2 = secologanin + oxidized [NADPH--hemoprotein reductase] + 2 H2O + H(+)
